OR7C2: pathway-derived functional interactions
Reactome functional interaction network. Organism: Homo sapiens.

OR7C2 is acted on by [activation] REEP1.
OR7C2 is functionally linked, without direction, to [same complex, shared input] RTP1, RTP2.